MNXR113540: acetyl-CoA:dTDP-4-amino-4,6-dideoxy-alpha-D-glucose N-acetyltransferase

Reaction: acetyl-CoA + dTDP-4-amino-4,6-dideoxy-alpha-D-glucose = dTDP-4-acetamido-4,6-dideoxy-alpha-D-glucose + H(+) + CoA
Mass and charge balanced.
Compounds:
- acetyl-CoA (MNXM1104266; chebi:57288), C23H34N7O17P3S, charge -4, SMILES CC(=O)SCCNC(=O)CCNC(=O)[C@H](O)C(C)(C)COP(=O)([O-])OP(=O)([O-])OC[C@H]1O[C@@H](N2C=NC3=C2N=CN=C3N)[C@H](O)[C@@H]1OP(=O)([O-])[O-]
- dTDP-4-amino-4,6-dideoxy-alpha-D-glucose (MNXM114266; chebi:68501), C16H26N3O14P2, charge -1, SMILES CC1=CN([C@H]2C[C@H](O)[C@@H](COP(=O)([O-])OP(=O)([O-])O[C@H]3O[C@H](C)[C@@H]([NH3+])[C@H](O)[C@H]3O)O2)C(=O)NC1=O
- dTDP-4-acetamido-4,6-dideoxy-alpha-D-glucose (MNXM1108090; chebi:68675), C18H27N3O15P2, charge -2, SMILES CC(=O)N[C@H]1[C@H](O)[C@@H](O)[C@@H](OP(=O)([O-])OP(=O)([O-])OC[C@H]2O[C@@H](N3C=C(C)C(=O)NC3=O)C[C@@H]2O)O[C@@H]1C
- H(+) (MNXM1; mnx:PROTON), H, charge 1, SMILES [H+]
- CoA (MNXM727276; chebi:57287), C21H32N7O16P3S, charge -4, SMILES CC(C)(COP(=O)([O-])OP(=O)([O-])OC[C@H]1O[C@@H](N2C=NC3=C2N=CN=C3N)[C@H](O)[C@@H]1OP(=O)([O-])[O-])[C@@H](O)C(=O)NCCC(=O)NCCS
EC numbers: 2.3.1.209 (dTDP-4-amino-4,6-dideoxy-D-glucose acyltransferase)

The same reaction in each source database:
- KEGG R10174 (acetyl-CoA:dTDP-4-amino-4,6-dideoxy-alpha-D-glucose N-acetyltransferase): Acetyl-CoA + dTDP-4-amino-4,6-dideoxy-D-glucose <=> CoA + dTDP-4-acetamido-4,6-dideoxy-D-glucose
- MetaCyc RXN-13755: acetyl-CoA + dTDP-viosamine => coenzyme A + dTDP-N-acetylviosamine + H+
- Rhea 34531: dTDP-4-amino-4,6-dideoxy-alpha-D-glucose + acetyl-CoA = dTDP-4-acetamido-4,6-dideoxy-alpha-D-glucose + CoA + H(+)
- SABIO-RK 15669: Acetyl-CoA + dTDP-4-amino-4,6-dideoxy-D-glucose = Coenzyme A + dTDP-4-acetamido-4,6-dideoxy-D-glucose
- ModelSEED rxn40061 (acetyl-CoA:dTDP-4-amino-4,6-dideoxy-alpha-D-glucose N-acetyltransferase): Acetyl-CoA + dTDP-4-amino-4,6-dideoxy-D-glucose = CoA + H+ + dTDP-4-acetamido-4,6-dideoxy-D-glucose
